Pathway figure: Neuroprotective Effects of a Small Mitochondrially-Targeted Tetrapeptide Elamipretide in Neurodegeneration
Paper: Neuroprotective Effects of a Small Mitochondrially-Targeted Tetrapeptide Elamipretide in Neurodegeneration. Nguyen Thanh Nhu, et al. Front Integr Neurosci. 2021;15:747901. PMC8801496, F3
Text mining of the figure suggests these Homo sapiens genes: CASP1, CASP2, CASP4, CASP5, CASP6, CASP8, CASP9, CASP10, CASP12, CASP14, CASP3, CASP7, BAX, BCL2, BDNF, BDNF-AS, NTRK2, PIK3CA, PIK3CB, PIK3CD, PIK3CG, PIK3R3, PIK3R4, PIK3R5, PIK3R6, PIK3R1, PIK3R2, AKT1, AKT2, AKT3

Caption: The anti-apoptotic and pro-survival effects of elamipretide. In neurodegeneration, both of intrinsic caspase-dependent apoptotic pathway and extrinsic caspase-dependent apoptotic pathway are overactive, as evidenced by the increased of apoptotic factors such as extrinsic death ligand, extrinsic receptor, Bax, caspase-9, and caspase-3. In addition, survival signaling such as Bcl-2, BDNF, TrkB, PI3K, and AKT are reduced. The reviewed studies showed that Elamipretide could reduce the levels of intrinsic caspase-dependent pro-apoptotic factors (i.e., Bax, caspase-9, and caspase-3) as well as enhanced pro-survival factors (i.e., Bcl-2, BDNF, and TrkB), suggesting that Elamipretide might reduce neural apoptosis and enhance neural survival against neurodegeneration. However, the effects of elamipretide on neural extrinsic caspase-dependent apoptotic pathway as well as on the levels of PI3K, AKT have maintained unclear.
